Reaction: H2O + 4-Methylumbelliferyl-2-deoxy-3-O-(beta-D-galactopyranosyl)-2-trifluoroacetamido-beta-D-glucopyranoside <-> 4-Methylumbelliferone + 2-Deoxy-3-O-(beta-D-galactopyranosyl)-2-trifluoroacetamido-beta-D-glucopyranoside (SABIO-RK)

Bifidobacterium bifidum: lacto-N-biosidase (EC 3.2.1.140), lnbB (B3TLD6). Source: Development of tools to study lacto-N- biosidase: an important enzyme involved in the breakdown of human milk oligosaccharides (PMID 22514018).
  H2O + 4-Methylumbelliferyl-2-deoxy-3-O-(beta-D-galactopyranosyl)-2-trifluoroacetamido-beta-D-glucopyranoside => 2-Deoxy-3-O-(beta-D-galactopyranosyl)-2-trifluoroacetamido-beta-D-glucopyranoside + 4-Methylumbelliferone; recombinant; 37 °C; kcat/Km(4-Methylumbelliferyl-2-deoxy-3-O-(beta-D-galactopyranosyl)-2-trifluoroacetamido-beta-D-glucopyranoside) 360 ± 50 M^-1 s^-1, kcat 0.51 ± 0.03 s^-1, concentration(unknown compound) 6.5e-06 mg/ml, Km(4-Methylumbelliferyl-2-deoxy-3-O-(beta-D-galactopyranosyl)-2-trifluoroacetamido-beta-D-glucopyranoside) 0.0014 ± 0.0001 M